Organism: Shewanella sediminis (strain HAW-EB3)

Sub-pathway: alpha-ribazole from 5,6-dimethylbenzimidazole
Step 1 of 2: Nicotinate-nucleotide--dimethylbenzimidazole phosphoribosyltransferase, gene cobT (Ssed_3734), UniProt A8FZR5, EC 2.4.2.21
  5,6-dimethylbenzimidazole + nicotinate beta-D-ribonucleotide = alpha-ribazole 5'-phosphate + nicotinate + H(+) [RHEA:11196]
  Function: Catalyzes the synthesis of alpha-ribazole-5'-phosphate from nicotinate mononucleotide (NAMN) and 5,6-dimethylbenzimidazole (DMB).
  Evidence for the pathway: by sequence model

Pathway: alpha-ribazole biosynthesis (nucleoside biosynthesis) in Shewanella sediminis (strain HAW-EB3).
